Pathway figure: REGULATION OF NITRIC OXIDE PRODUCTION IN HEALTH AND DISEASE
Paper: REGULATION OF NITRIC OXIDE PRODUCTION IN HEALTH AND DISEASE. Yvette C. Luiking, et al. Curr Opin Clin Nutr Metab Care. ;13(1):97-104. PMC2953417, F1
Candidate Homo sapiens genes, from OCR of the figure and alias matching: ASL, OTC, AIR

Caption: Schematic overview of the NO synthesis pathway, involving both enzymatic (via NOS; major pathway) and non-enzymatic pathways. L-arginine is converted to NO and citrulline in the presence of NADPH and oxygen. The NOS pathways depend on essential cofactors (BH4, FAD, FMN and heme) for their activity; NOS1 and NO3 are also Ca2+ dependent. De novo arginine production from citrulline involves the enzymes ASS and ASL. Potential factors that can be modified by dietary intake are indicated by a gray background.
